Compound: Undecaprenyl phosphate alpha-L-Ara4N
KEGG compound C16157
Also called: 4-Amino-4-deoxy-alpha-L-arabinopyranosyl ditrans,octacis-undecaprenyl phosphate

Properties:
- Formula: C60H100NO7P
- Exact mass: 977.7237
- Mol weight: 978.41

Reactions:
- Undecaprenyl phosphate alpha-L-Ara4FN + H2O <=> Undecaprenyl phosphate alpha-L-Ara4N + Formate (R07662, EC 3.5.1.-)
- Undecaprenyl phosphate alpha-L-Ara4N + 2,3,2'3'-Tetrakis(3-hydroxytetradecanoyl)-D-glucosaminyl-1,6-beta-D-glucosamine 1,4'-bisphosphate <=> Lipid IIA + di-trans,poly-cis-Undecaprenyl phosphate (R09773, EC 2.4.2.43)
- Undecaprenyl phosphate alpha-L-Ara4N + KDO2-lipid IVA <=> alpha-Kdo-(2->4)-alpha-Kdo-(2->6)-[4-P-L-Ara4N]-lipid IVA + di-trans,poly-cis-Undecaprenyl phosphate (R09774, EC 2.4.2.43)
- KDO2-lipid A + Undecaprenyl phosphate alpha-L-Ara4N <=> alpha-Kdo-(2->4)-alpha-Kdo-(2->6)-[4-P-L-Ara4N]-lipid A + di-trans,poly-cis-Undecaprenyl phosphate (R09781, EC 2.4.2.43)
- Undecaprenyl phosphate alpha-L-Ara4N + Lipid IVB <=> Lipid IIB + di-trans,poly-cis-Undecaprenyl phosphate (R12207, EC 2.4.2.43)

Pathways:
- Lipopolysaccharide biosynthesis (map00540)
- O-Antigen nucleotide sugar biosynthesis (map00541)
- Metabolic pathways (map01100)

Modules:
- Und-P-alpha-L-Ara4N biosynthesis, UDP-Glc => UDP-L-Ara4FN => Und-P-alpha-L-Ara4N (M00761)

Classification:
- Lipids > PR  Prenol lipids > PR03 Polyprenols > PR0302 Bactoprenol monophosphates

Cross-references:
- PubChem: 47205467
- ChEBI: 47039
- LIPIDMAPS: LMPR03020005
- J-GLOBAL: J2.798.393F
